MNXR96122: archaetidylinositol hydrogenase

Reaction: 2,3-O-phytanyl-sn-glycero-1-phospho-myo-inositol + 8 NADP(+) = 2,3-di-O-geranyl-sn-glycero-1-phospho-myo-inositol + 8 NADPH
Not balanced or not checked.
Compounds:
- 2,3-O-phytanyl-sn-glycero-1-phospho-myo-inositol (MNXM5438; biggM:dpgpi)
- NADP(+) (MNXM5; chebi:58349), C21H25N7O17P3, charge -3, SMILES NC(=O)C1=CC=C[N+]([C@@H]2O[C@H](COP(=O)([O-])OP(=O)([O-])OC[C@H]3O[C@@H](N4C=NC5=C4N=CN=C5N)[C@H](OP(=O)([O-])[O-])[C@@H]3O)[C@@H](O)[C@H]2O)=C1
- 2,3-di-O-geranyl-sn-glycero-1-phospho-myo-inositol (MNXM6669; biggM:dggpi)
- NADPH (MNXM738702; chebi:57783), C21H26N7O17P3, charge -4, SMILES NC(=O)C1=CN([C@@H]2O[C@H](COP(=O)([O-])OP(=O)([O-])OC[C@H]3O[C@@H](N4C=NC5=C4N=CN=C5N)[C@H](OP(=O)([O-])[O-])[C@@H]3O)[C@@H](O)[C@H]2O)C=CC1

The same reaction in each source database:
- BiGG ATIH: 8 Nicotinamide adenine dinucleotide phosphate + 2,3-O-phytanyl-sn-glycero-1-phospho-myo-inositol = 8 H+ + 8 Nicotinamide adenine dinucleotide phosphate - reduced + 2,3-di-O-geranyl-sn-glycero-1-phospho-myo-inositol
- ModelSEED rxn10442 (archaetidylinositol hydrogenase; ATIH): 8 NADPH + 8 H+ + 2,3-di-O-geranyl-sn-glycero-1-phospho-myo-inositol = 8 NADP + 2,3-O-phytanyl-sn-glycero-1-phospho-myo-inositol
